FIT2 (SGD:S000005909)
GO-CAM causal activity model. Organism: Saccharomyces cerevisiae S288C.

Annotated activities:
- FIT2 acts in siderophore transport [direct assay: PMID 12196168]
- FIT2 has no recorded molecular function [no data found: GO_REF:0000015]
Other statements:
- FIT2 (located in cell periphery) [high throughput direct assay: PMID 26928762]
- FIT2 (located in fungal-type cell wall) [direct assay: PMID 10383953]
- FIT2 (located in fungal-type vacuole) [high throughput direct assay: PMID 26928762]